Automatic matches of the figure's words to Homo sapiens gene names (unchecked): TAM, SPP1, CDH2, CDH1, CSF1, CSF1R, CCR1, ACKR3, ACKR1, CD44, AHR, IL18, TREM2, C1QC
Automatic matches of the figure's words to Mus musculus gene names (unchecked): Spp1, Caf, Cdh2, Cdh1, Csf1, Csf1r, Ccr1, Ackr3, Ackr1, Cd44, Ahr, Il18, Trem2, C1qc

Caption: The role of SPP1+ TAMs in tumor progression. SPP1+ TAMs. SPP1+ TAMs promote tumor progression primarily through three mechanisms: (A) SPP1+ TAMs can activate CAFs and interact with them, promoting extracellular matrix remodeling and the formation of an immunosuppressive niche. (B) SPP1+ TAMs collectively suppress CD8+ T cell immune function through their alliance with other macrophage subpopulations, the immunosuppressive network formed by CAFs, and Treg-mediated regulation, which constitutes the primary pathway for their immunosuppressive effects. (C) SPP1+ TAMs interact with tumor cells via various chemokines and cytokines to promote EMT, neovascularization, and PMN formation, ultimately leading to tumor metastasis
Paper: SPP1+ Macrophages and the Orchestration of Spatially Organized Immunosuppression in Cancer. Fanshu Li, et al. Biomedicines. 2026 Feb;14(2). PMC12938048, F3
Pathway figure: SPP1+ TAMs in tumor progression
